15-hydroxy-5,8,11,13-eicosatetraenoic acid
Homo sapiens, Comparative Toxicogenomics Database, MeSH C025984

15-hydroxy-5,8,11,13-eicosatetraenoic acid results in increased activity of protein:
- EPHX2, NFKB1, RELA (PMID 25600587)

15-hydroxy-5,8,11,13-eicosatetraenoic acid results in increased secretion of protein:
- IL1B, LYZ, TNF (PMID 23355332)

15-hydroxy-5,8,11,13-eicosatetraenoic acid affects the localization of protein:
- NFKB1, RELA (PMID 23355332)
- PRKCA (PMID 15613483)

15-hydroxy-5,8,11,13-eicosatetraenoic acid results in increased phosphorylation of protein:
- MAPK1, MAPK3 (PMID 25600587)

15-hydroxy-5,8,11,13-eicosatetraenoic acid results in increased expression of mRNA:
- NPPA, NPPB (PMID 25600587)

Interactions in context:
- ALOX15 protein results in increased abundance of 15-hydroxy-5,8,11,13-eicosatetraenoic acid (PMID 23872364)
- [benoxaprofen results in decreased activity of ALOX5 protein] which results in increased abundance of 15-hydroxy-5,8,11,13-eicosatetraenoic acid (PMID 2849922)
- [Masoprocol results in decreased activity of ALOX5 protein] which results in increased abundance of 15-hydroxy-5,8,11,13-eicosatetraenoic acid (PMID 2849922)
- [RS 43179 results in decreased activity of ALOX5 protein] which results in increased abundance of 15-hydroxy-5,8,11,13-eicosatetraenoic acid (PMID 2849922)
- [tenidap results in decreased activity of ALOX5 protein] which results in increased abundance of 15-hydroxy-5,8,11,13-eicosatetraenoic acid (PMID 2849922)
- APP protein modified form results in increased secretion of 15-hydroxy-5,8,11,13-eicosatetraenoic acid (PMID 28721267)
- CNB 001 inhibits the reaction [APP protein modified form results in increased secretion of 15-hydroxy-5,8,11,13-eicosatetraenoic acid] (PMID 28721267)
- Dronabinol inhibits the reaction [APP protein modified form results in increased secretion of 15-hydroxy-5,8,11,13-eicosatetraenoic acid] (PMID 28721267)
- L 685458 inhibits the reaction [APP protein modified form results in increased secretion of 15-hydroxy-5,8,11,13-eicosatetraenoic acid] (PMID 28721267)
- 15-hydroxy-5,8,11,13-eicosatetraenoic acid promotes the reaction [EGF protein affects the localization of PRKCA protein] (PMID 15613483)
- EGF protein results in increased chemical synthesis of 15-hydroxy-5,8,11,13-eicosatetraenoic acid (PMID 15613483)
- 15-hydroxy-5,8,11,13-eicosatetraenoic acid promotes the reaction [HGF protein affects the localization of PRKCA protein] (PMID 15613483)
- IL1B protein affects the reaction [15-hydroxy-5,8,11,13-eicosatetraenoic acid results in increased secretion of LYZ protein] (PMID 23355332)
- IL1B protein affects the reaction [TNF protein affects the reaction [15-hydroxy-5,8,11,13-eicosatetraenoic acid results in increased secretion of LYZ protein]] (PMID 23355332)
- TNF protein affects the reaction [IL1B protein affects the reaction [15-hydroxy-5,8,11,13-eicosatetraenoic acid results in increased secretion of LYZ protein]] (PMID 23355332)
- artemisinin inhibits the reaction [15-hydroxy-5,8,11,13-eicosatetraenoic acid results in increased secretion of LYZ protein] (PMID 23355332)
- [parthenolide co-treated with artemisinin co-treated with Quercetin] inhibits the reaction [15-hydroxy-5,8,11,13-eicosatetraenoic acid results in increased secretion of LYZ protein] (PMID 23355332)
- parthenolide inhibits the reaction [15-hydroxy-5,8,11,13-eicosatetraenoic acid results in increased secretion of LYZ protein] (PMID 23355332)
- Quercetin inhibits the reaction [15-hydroxy-5,8,11,13-eicosatetraenoic acid results in increased secretion of LYZ protein] (PMID 23355332)
- SB 203580 inhibits the reaction [15-hydroxy-5,8,11,13-eicosatetraenoic acid results in increased secretion of LYZ protein] (PMID 23355332)
- TNF protein affects the reaction [15-hydroxy-5,8,11,13-eicosatetraenoic acid results in increased secretion of LYZ protein] (PMID 23355332)
- artemisinin inhibits the reaction [15-hydroxy-5,8,11,13-eicosatetraenoic acid affects the localization of NFKB1 protein] (PMID 23355332)
- 15-hydroxy-5,8,11,13-eicosatetraenoic acid results in increased phosphorylation of and results in increased degradation of NFKBIA protein (PMID 23355332)
- Quercetin inhibits the reaction [15-hydroxy-5,8,11,13-eicosatetraenoic acid results in increased phosphorylation of and results in increased degradation of NFKBIA protein] (PMID 23355332)
- artemisinin inhibits the reaction [15-hydroxy-5,8,11,13-eicosatetraenoic acid affects the localization of RELA protein] (PMID 23355332)
- UGT1A1 protein results in increased glucuronidation of 15-hydroxy-5,8,11,13-eicosatetraenoic acid (PMID 15231852)
- UGT1A10 protein results in increased glucuronidation of 15-hydroxy-5,8,11,13-eicosatetraenoic acid (PMID 15231852)
- UGT1A3 protein results in increased glucuronidation of 15-hydroxy-5,8,11,13-eicosatetraenoic acid (PMID 15231852)
- UGT1A4 protein results in increased glucuronidation of 15-hydroxy-5,8,11,13-eicosatetraenoic acid (PMID 15231852)
- UGT1A9 protein results in increased glucuronidation of 15-hydroxy-5,8,11,13-eicosatetraenoic acid (PMID 15231852)
- UGT2B7 protein results in increased glucuronidation of 15-hydroxy-5,8,11,13-eicosatetraenoic acid (PMID 15231852)

Effects on cell and tissue processes:
- 15-hydroxy-5,8,11,13-eicosatetraenoic acid affects arachidonic acid metabolic process, in Heart Ventricles, Myocytes, Cardiac, Cells, Cultured (PMID 25600587)
- [15-hydroxy-5,8,11,13-eicosatetraenoic acid affects arachidonic acid metabolic process] which results in increased chemical synthesis of 14,15-dihydroxyeicosatrienoic acid, in Heart Ventricles, Myocytes, Cardiac, Cells, Cultured (PMID 25600587)
- 15-hydroxy-5,8,11,13-eicosatetraenoic acid results in increased positive regulation of cardiac muscle hypertrophy, in Heart Ventricles, Myocytes, Cardiac, Cells, Cultured (PMID 25600587)
- 15-hydroxy-5,8,11,13-eicosatetraenoic acid results in increased positive regulation of ERK1 and ERK2 cascade, in Heart Ventricles, Myocytes, Cardiac, Cells, Cultured (PMID 25600587)
- 15-hydroxy-5,8,11,13-eicosatetraenoic acid results in increased positive regulation of NF-kappaB transcription factor activity, in Heart Ventricles, Myocytes, Cardiac, Cells, Cultured (PMID 25600587)
